Relations of Homo sapiens TFEB in PhosphoSitePlus, through Pathway Commons

TFEB has its phosphorylation controlled by AKT1 [PMID 19690332, 20068231, 21712546, 22617229, 23186163, 23312004 and 5 more]; CDK4 [PMID 18669648, 19276368, 19651622, 19690332, 20068231, 20164059 and 40 more]; CDK6 [PMID 18669648, 19276368, 19651622, 19690332, 20068231, 20164059 and 26 more]; MAP4K3 [PMID 29507340]; MTOR [PMID 18669648, 19651622, 19690332, 20068231, 20164059, 21712546 and 31 more].